Isoprostanes
Rattus norvegicus, Comparative Toxicogenomics Database, MeSH D028421

Effects on cell and tissue processes:
- [cobaltiprotoporphyrin results in decreased lipid oxidation] which results in increased abundance of Isoprostanes, in Urine (PMID 20667508)
